Killer cell immunoglobulin-like receptors and human leukocyte antigen C pathway
Homo sapiens pathway, WikiPathways WP5576
Classified as: signaling pathway; extravillous trophoblast; natural killer cell

The relationship between killer cell immunoglobulin-like receptors (KIRs) on natural killer (NK) cells and human leukocyte antigen C (HLA-C) molecules on trophoblast cells during pregnancy.

Steps of the pathway:
- PBNK Cell -> UNK cell (dashed line; "PBNK cells may acquire a uNK cell-like phenotype when exposed to a medium conditioned with transforming growth factor-beta"; PMID 10.4049/jimmunol.1202582, 10.1073/pnas.0611098104)
- UNK cell => eNK cell
- NK-Precursor cell -> UNK cell (dashed line; In vitro; NK- Precursor cells can differentiate to uNK cell; PMID doi: 10.4049/ jimmunol.1001637)
- CD34(+) -> UNK cell (promoted by microenvironment; dashed line; PMID 10.1073/pnas.1016257108, 10.1093/ humrep/del456, doi: 10.1016/ j.rbmo.2012.05.001)
- HLA-C {C2} [evt cell] binds KIR2DL1 {P} (High-affinity interaction between HLA-C2 and KIR2DL1; KIR-Fc binding to HLA-C beads (Luminex) Surface plasmon resonance (SPR) NK inhibition assay (CD107a, Chromium release); PMID 27956621)
- KIR2DL1 {P} -> SHP-1 (PTPN6) (Phosphorylated ITIM recruits SHP-1 via their SH2 domains, initiating inhibitory signaling; PMID 29449322)
- KIR2DL1 {P} -> SHP-2 (PTPN2) (Phosphorylated ITIM recruits SHP-1 via their SH2 domains, initiating inhibitory signaling; In vitro, molecular analysis; Inferred from pbNK cells; PMID 21070852)
- HLA-C {C1} [evt cell] -> KIR2DL1 {P} (dashed line; None/ very low affinity binding of KIR2DL1 to HLA-C1; PMID PMC9334850)
- HLA-C {C1} [evt cell] binds KIR2DL3 {P} (Binding HLA-C1 to KIR2DL3; KIR-Fc binding to HLA-C beads (Luminex) Surface plasmon resonance (SPR) NK inhibition assay (CD107a, Chromium release); PMID 27956621)
- HLA-C {C1} [evt cell] binds KIR2DL2 {P} (Binding KIR2DL2 to HLA-C1; KIR-Fc binding to HLA-C beads (Luminex) Surface plasmon resonance (SPR) NK inhibition assay (CD107a, Chromium release); PMID 27956621)
- KIR2DL3 {P} -> (SHP-1 (PTPN6), SHP-2 (PTPN2)) (Phosphorylated ITIM recruits SHP-1 via their SH2 domains, initiating inhibitory signaling; PMID 26467237)
- (SHP-1 (PTPN6), SHP-2 (PTPN2)) catalyses SLP-76 (LCP2) {P} (SHP-1/2 dephosphorylate SLP-76, blocking activation signals)
- (SHP-1 (PTPN6), SHP-2 (PTPN2)) catalyses VAV1 {P} (SHP-1/2 dephosphorylate Vav1 blocking activation signals)
- (SHP-1 (PTPN6), SHP-2 (PTPN2)) -| [PI3K-Akt Pathway]
- SLP-76 (LCP2) {P} modifies SLP-76 (LCP2)
- VAV1 {P} modifies VAV1 (Reduced degranulation; PMID 35561968)
- [PI3K-Akt Pathway] -> Promotes metabolism and cytokine production
- Promotes metabolism and cytokine production stimulates (IFN-γ (IFNG), [VEGF-A])
- KIR2DL2 {P} -> (SHP-1 (PTPN6), SHP-2 (PTPN2)) (Phosphorylated ITIM recruits SHP-1 via their SH2 domains, initiating inhibitory signaling; PMID 26467237)
- HLA-C {C1} [evt cell] is linked to KIR2DS1 (No affinity binding of HLA-C1 to KIR2DS1; PMID PMC9334850.)
- HLA-C {C2} binds KIR2DS1 (Affinity binding of HLA-C2 to KIR2DS1; Multiplex bead-based binding assay; Jurkat reporter activation; HLA tetramer staining; NK degranulation assay; Measured direct and functional binding of KIR2DS1 to HLA-C2 (C*06:02). Binding confirmed via Fc binding, CD69 activation, tetramer staining, and CD107a degranulation. Peptide-dependent.; PMID PMC9334850.)
- (DAP12 (TYROBP) {P}, KIR2DS1) modifies Syk (Phosphorylation of ITAM recruites and activates Syk; Functional assays; PMID 35561968)
- Syk catalyses SLP-76 (LCP2) {P} (In vitro NK cell functional assays; PMID 35561968)
- Syk catalyses LAT {P} (In vitro NK cell functional assays; PMID 35561968)
- SLP-76 (LCP2) {P} -> PLC-γ1 (PLCG1) (Western blot with phospho-specific antibodies, siRNA knockdown, calcium flux assays.; PMID 22786724)
- SLP-76 (LCP2) {P} catalyses VAV1 {P} (Vav1 activation by SLP-76; Western blot with phospho-specific antibodies, siRNA knockdown, calcium flux assays; PMID 22786724)
- PLC-γ1 (PLCG1) -> DAG (PRKCA) (Functional readouts; PMID PMC5206558)
- PLC-γ1 (PLCG1) -> IP3 (ITPR1) (Functional readouts; PMID DOI: 10.4049/jimmunol.166.9.5654)
- DAG (PRKCA) -> Ca²⁺ (PKC (PRKCQ)) (PMID DOI: 10.4049/jimmunol.166.9.5654)
- Ca²⁺ (PKC (PRKCQ)) stimulates [NF-kb] (Functional readouts; NF-kB activation; PMID DOI: 10.4049/jimmunol.166.9.5654)
- [NF-kb] stimulates (GM-CSF (CSF2), TNF-α, IFN-γ (IFNG)) (Functional readouts; PMID DOI: 10.4049/jimmunol.166.9.5654)
- IP3 (ITPR1) -> endoplasmic reticulum (Functional readouts; PMID DOI: 10.4049/jimmunol.166.9.5654)
- endoplasmic reticulum -> Ca²⁺ (Functional readouts; PMID DOI: 10.4049/jimmunol.166.9.5654)
- VAV1 {P} -> RAC1
- RAC1 -> Degranulation (Rac1 activation is required for the granule dynamics underlying NK cell degranulation; PMID 34392531)
- LAT {P} -> Grb2 (PMID https://doi.org/10.1016/S0092-8674(00)80901-0)
- LAT {P} -> [PI3K-Akt Pathway] (PMID DOI: 10.4049/jimmunol.166.9.5654)
- Grb2 -> Ras (HRAS) (PMID DOI: 10.4049/jimmunol.1001785)
- FYN catalyses KIR2DL1 {P} (ITIM phosphorylation; PMID 29512837)
- FYN catalyses DAP12 (TYROBP) {P} (Phosphorylate tyrosine residues in ITAM; PMID doi: 10.1136/jitc-2020-001912, PMC5206558)
- FYN catalyses KIR2DL3 {P} (PMID 29512837)
- FYN catalyses KIR2DL2 {P} (PMID 29512837)
- [MAPK Pathway] -> Cell proliferation (promoted by Ras (HRAS); inhibited by (SHP-1 (PTPN6), SHP-2 (PTPN2)); Functional readout; PMID DOI: 10.4049/jimmunol.166.9.5654)
- [VEGF-A] -> [VEGFA-VEGFR2 Pathway] (VEGF-A stimulates the VEGF-A/VEGFR-2 signaling pathway; PMID 26327470)
- IFN-γ (IFNG) -> [Type II interferon signaling]
- TNF-α -> [TNF-alpha signaling]

Also drawn, without a connecting line: CD34 [CD34(+)]

Gene products (24): HLA-C, CSF2, PRKCA, LCP2, IFNG, SYK, HRAS, PLCG1, VAV1, PTPN6, PTPN2, PRKCQ, TNF, KIR2DL1, GRB2, FYN, LAT, RAC1, ITPR1, TYROBP, KIR2DL2, KIR2DS1, CD34, KIR2DL3

Linked pathways: VEGF-A; MAPK Pathway; VEGFA-VEGFR2 Pathway; NF-kb; PI3K-Akt Pathway; TNF-alpha signaling; Type II interferon signaling
Diagram labels: EVT cell; Cell Diffirentiation; dNK cell; Actin polymerization
Notes on components:
- GM-CSF (CSF2): Supports trophoblast growth and vascular remodeling enhancing placentation
- GM-CSF (CSF2): Transcriptome profiling via microarray
- IFN-γ (IFNG): Robustly produced following activating KIR engagement.
- IFN-γ (IFNG): IFN-γ inhibits trophoblast invasion by inducing apoptosis and suppressing protease activity
- IFN-γ (IFNG): Transcriptome profiling via microarray
- [VEGF-A]: Supports trophoblast growth and vascular remodeling
- [VEGFA-VEGFR2 Pathway]: This pathway is critical for EVT function and spiral artery remodeling, and its disruption is linked to pregnancy complications such as preeclampsia and recurrent pregnancy loss
- TNF-α: Via its action on endometrial stromal cells, TNF-α can also indirectly promote trophoblast invasion by creating a supportive inflammatory environment
- TNF-α: Elevated TNF-α impairs trophoblast migration and invasion
- TNF-α: This duality highlights the importance of tightly regulated TNF-α signaling for successful implantation and placental development
- KIR2DL1 {P}: Cytoplasmic tail contains ITIM motif
- DAP12 (TYROBP) {P}: Contains immunoreceptor tyrosine-based activation motif (ITAM)
- [TNF-alpha signaling]: This pathway details the signaling events initiated by TNF-α, including activation of NF-κB, apoptosis, and inflammatory gene expression. While it is not trophoblast-specific, the pathway covers the core mechanisms by which TNF-α regulates immune responses and cell behavior, which are directly relevant to its roles in immune regulation and inhibition of trophoblast invasion.
- [Type II interferon signaling]: The canonical IFN-γ signaling pathway, including JAK/STAT activation and downstream gene regulation. While it does not specifically mention trophoblasts, it shows how IFN-γ can induce gene expression changes leading to apoptosis and immune modulation.
- CD34: CD34(+) cell present in the endometrium or decidua
- IFN-γ (IFNG): Robustly produced following activating KIR engagement; critical for immune modulation and trophoblast invasion
Literature for components:
- GM-CSF (CSF2): PMID 24091323
- IFN-γ (IFNG): PMID 33335575, 24091323
- [VEGFA-VEGFR2 Pathway]: PMID 26327470
- TNF-α: PMID 34790194, 34267676
- DAP12 (TYROBP) {P}: PMID 34016721
References:
- . PMID DOI: 10.4049/jimmunol.1001785
- Rettman P et al. . PMID doi: 10.1136/jitc-2020-001912
- Ashouri E et al. (2022) Immunogenomics of Killer Cell Immunoglobulin-Like Receptor (KIR) and HLA Class I: Coevolution and Consequences for Human Health. J Allergy Clin Immunol Pract. PMID 35561968
- Tourdot BE et al. (2013) Immunoreceptor tyrosine-based inhibitory motif (ITIM)-mediated inhibitory signaling is regulated by sequential phosphorylation mediated by distinct nonreceptor tyrosine kinases: a case study involving PECAM-1. Biochemistry. PMID 23418871
- Chapel A et al. . PMID PMC9334850.
- Crespo ÂC et al. (2016) Expression of KIR2DS1 by decidual natural killer cells increases their ability to control placental HCMV infection. Proc Natl Acad Sci U S A. PMID 27956621
- Dos Passos Junior RR et al. . PMID 34267676
- Schmoldt A et al. . PMID 10.1073/pnas.0611098104
- Schmoldt A et al. (1975) Digitoxin metabolism by rat liver microsomes. Biochem Pharmacol. PMID 10.1073/pnas.1016257108
- . PMID doi: 10.4049/ jimmunol.1001637
- Sim MJ et al. (2016) KIR2DL3 and KIR2DL1 show similar impact on licensing of human NK cells. Eur J Immunol. PMID 26467237
- Liu HP et al. (2011) Association of supervillin with KIR2DL1 regulates the inhibitory signaling of natural killer cells. Cell Signal. PMID 21070852
- . PMID doi: 10.1016/ j.rbmo.2012.05.001
- Matalon O et al. (2018) Actin retrograde flow controls natural killer cell response by regulating the conformation state of SHP-1. EMBO J. PMID 29449322
- Schmoldt A et al. (1975) [Structure-activity relationship of analeptics of the nicethamide type. 8. Synthesis of 2-methyl nicethamide analogs]. Arch Pharm (Weinheim). PMID 10.4049/jimmunol.1202582
- . PMID DOI: 10.4049/jimmunol.166.9.5654
- Xiong S et al. (2013) Maternal uterine NK cell-activating receptor KIR2DS1 enhances placentation. J Clin Invest. PMID 24091323
- Liu H et al. (2021) Increased expression of IFN-γ in preeclampsia impairs human trophoblast invasion via a SOCS1/JAK/STAT1 feedback loop. Exp Ther Med. PMID 33335575
- . PMID DOI: 10.3389/fimmu.2019.01397
- You Y et al. (2021) TNF-α Regulated Endometrial Stroma Secretome Promotes Trophoblast Invasion. Front Immunol. PMID 34790194
- Kim HS et al. (2012) Complementary phosphorylation sites in the adaptor protein SLP-76 promote synergistic activation of natural killer cells. Sci Signal. PMID 22786724
- Crespo ÂC et al. . PMID PMC9334850
- Crespo ÂC et al. . PMID PMC5206558
- Ashouri E et al. . PMID https://doi.org/10.1016/S0092-8674(00)80901-0
- Fionda C et al. (2021) Cereblon regulates NK cell cytotoxicity and migration via Rac1 activation. Eur J Immunol. PMID 34392531
- Crespo ÂC et al. . PMID DOI: 10.4049/jimmunol.166.9.5654
- Li Y et al. (2015) Vascular Endothelial Growth Factor-A (VEGF-A) Mediates Activin A-Induced Human Trophoblast Endothelial-Like Tube Formation. Endocrinology. PMID 26327470
- Xiong S et al. . PMID 24091323
- . PMID 10.1093/ humrep/del456
- Rettman P et al. (2021) Peptide: MHC-based DNA vaccination strategy to activate natural killer cells by targeting killer cell immunoglobulin-like receptors. J Immunother Cancer. PMID 34016721
- Kumar S (2018) Natural killer cell cytotoxicity and its regulation by inhibitory receptors. Immunology. PMID 29512837